MNXR105507: Amino Acid-Polyamine-Organocation (APC)

Reaction: glycine [side 1] + L-tryptophan [side 2] = glycine [side 2] + L-tryptophan [side 1]
Mass and charge balanced. Transport between compartments.
Compounds:
- glycine (MNXM29; chebi:57305), C2H5NO2, charge 0, SMILES [NH3+]CC(=O)[O-]
- L-tryptophan (MNXM741553; chebi:57912), C11H12N2O2, charge 0, SMILES [NH3+][C@@H](CC1=CNC2=C1C=CC=C2)C(=O)[O-]
EC numbers: 2.A.3.8.1

The same reaction in each source database:
- BiGG r1547 (Amino Acid-Polyamine-Organocation (APC)): Glycine [cytosol] + L-Tryptophan [extracellular] = L-Tryptophan [cytosol] + Glycine [extracellular]
- VMH r1547: Glycine [extracellular] + L-tryptophan [cytosol] => Glycine [cytosol] + L-tryptophan [extracellular]
